YEF1 (SGD:S000000767)
Organism: Saccharomyces cerevisiae S288C
Type: Gene Ontology causal activity model

Annotated activities:
- YEF1 has NAD+ kinase activity [direct assay: PMID 15978040]
- YEF1 has NADH kinase activity [direct assay: PMID 15978040]
- YEF1 acts in NADP+ biosynthetic process [direct assay: PMID 15978040]
Other statements:
- YEF1 has no recorded location [no data found: GO_REF:0000015]